Organism: Homo sapiens
Source: miRTarBase
Content: experimentally tested microRNA to target interactions; genes are those of the organism named

Repressed targets with strong evidence (4):
- BTG3 (BTG anti-proliferation factor 3): Luciferase reporter assay, qRT-PCR, Western blot; PMID 24252134
- DR1 (down-regulator of transcription 1): Luciferase reporter assay, qRT-PCR, Western blot; PMID 24252134
- GNG13 (G protein subunit gamma 13): Luciferase reporter assay, qRT-PCR, Western blot; PMID 24252134
- HMGB3 (high mobility group box 3): Flow, Luciferase reporter assay, qRT-PCR, Western blot (site CUGUUUAUCUGUCUCCUUGUGAA); PMID 25095979

Weak evidence from HITS-CLIP, PMID 19536157 (15):
ACSBG1, ATP6V1A, CCDC152, CD101, CDH7, DCC, DGKH, DLGAP3, FXR1, MAPK14, RNF145, SETDB2, TEX9, TMEM81, ZNF780A

Weak evidence from HITS-CLIP, PMID 21572407 (1):
- APOL4 (apolipoprotein L4)

Weak evidence from HITS-CLIP, PMID 23313552 (18):
- CGAS (cyclic GMP-AMP synthase)
- POTED (POTE ankyrin domain family member D)
- GATAD2B (GATA zinc finger domain containing 2B)
- PJVK (pejvakin)
- OTUD3 (OTU deubiquitinase 3)
- MTFMT (mitochondrial methionyl-tRNA formyltransferase)
- TTC21B (tetratricopeptide repeat domain 21B)
- HNRNPA1L2 (heterogeneous nuclear ribonucleoprotein A1 like 2)
- PACRGL (parkin coregulated like)
- LRTOMT (leucine rich transmembrane and O-methyltransferase domain containing)
- NSD1 (nuclear receptor binding SET domain protein 1)
- AGTRAP (angiotensin II receptor associated protein)
- NCR3LG1 (natural killer cell cytotoxicity receptor 3 ligand 1)
- FBXO45 (F-box protein 45)
- ZNF264 (zinc finger protein 264)
- RIMKLB (ribosomal modification protein rimK like family member B)
- PARP2 (poly(ADP-ribose) polymerase 2)
- ZNF652 (zinc finger protein 652)

Weak evidence from HITS-CLIP, PMID 23706177 (2):
DIP2A GLP2R

Weak evidence from HITS-CLIP, PMID 23824327 (28):
ABCC12, AGO2, BPNT2, FOXR2, GREB1, HBEGF, IFFO2, IQCE, NKX3-2, NOP53, PAG1, PSD4, RASSF9, RBM25, SAP30, SH3BP2, SLC38A1, SOS2, SREK1, SYTL4, THAP1, TM9SF4, TMEM242, TOGARAM2, TRAPPC2L,
VPS52, ZBTB37, ZNF583

Weak evidence from HITS-CLIP, PMID 27418678 (3):
STK4, ARL5C, RBM43

Weak evidence from PAR-CLIP, PMID 20371350 (7):
OTUD7B, FAM3C, COASY, MED26, C9orf78, SIGLEC14, ORC4

Weak evidence from PAR-CLIP, PMID 21572407 (14):
- ZNF286B (zinc finger protein 286B (pseudogene))
- RPL7L1 (ribosomal protein L7 like 1)
- POGZ (pogo transposable element derived with ZNF domain)
- CSRNP3 (cysteine and serine rich nuclear protein 3)
- GNL3 (G protein nucleolar 3)
- UGT2B4 (UDP glucuronosyltransferase family 2 member B4)
- SAR1A (secretion associated Ras related GTPase 1A)
- WEE1 (WEE1 G2 checkpoint kinase)
- SOBP (sine oculis binding protein homolog)
- GIMAP7 (GTPase, IMAP family member 7)
- EXT1 (exostosin glycosyltransferase 1)
- GNAT1 (G protein subunit alpha transducin 1)
- MSMO1 (methylsterol monooxygenase 1)
- KLHL15 (kelch like family member 15)

Weak evidence from PAR-CLIP, PMID 22012620 (18):
USP46, IKBKG, TRIM4, MAGEL2, PGAP4, SOD2, SYT4, TFIP11, UGT3A1, OCIAD1, SULT1B1, ANKRD28, PHTF2, VCF1, GIGYF2, MBOAT2, FAM241A, CCDC81

Weak evidence from PAR-CLIP, PMID 22100165 (1):
- LRATD2 (LRAT domain containing 2)

Weak evidence from PAR-CLIP, PMID 22291592 (1):
- HNRNPA3 (heterogeneous nuclear ribonucleoprotein A3)

Weak evidence from PAR-CLIP, PMID 23446348 (7):
GRM5 LSG1 POP1 RPL9 SUGT1 UBN2 ZNF529

Weak evidence from PAR-CLIP, PMID 23592263 (2):
GMFB, ANK1

Weak evidence from PAR-CLIP, PMID 24398324 (2):
VAV3 HNRNPA1

Weak evidence from PAR-CLIP, PMID 26701625 (4):
- DAZAP1 (DAZ associated protein 1)
- N4BP1 (NEDD4 binding protein 1)
- NOS1AP (nitric oxide synthase 1 adaptor protein)
- RUSF1 (RUS family member 1)

Weak evidence from PAR-CLIP, PMID 27292025 (17):
- NANOG (Nanog homeobox)
- MAOA (monoamine oxidase A)
- DTWD1 (DTW motif tRNA-uridine aminocarboxypropyltransferase 1)
- ZNF555 (zinc finger protein 555)
- YES1 (YES proto-oncogene 1, Src family tyrosine kinase)
- GINM1 (glycosylated integral membrane protein 1)
- PPFIBP1 (PPFIB scaffold protein 1)
- ZNF713 (zinc finger protein 713)
- STX3 (syntaxin 3)
- SLC49A4 (solute carrier family 49 member 4)
- ATP5F1A (ATP synthase F1 subunit alpha)
- ZNF878 (zinc finger protein 878)
- ZNF324B (zinc finger protein 324B)
- AIDA (axin interactor, dorsalization associated)
- WSB2 (WD repeat and SOCS box containing 2)
- TXNDC16 (thioredoxin domain containing 16)
- ARL6IP1 (ARL6 interacting reticulophagy regulator 1)

microRNA: hsa-miR-513b-5p
